Herpesviridae major capsid protein
KEGG ortholog K26014
Symbol: VP5, UL19

Pathways
Virion - Herpesvirus (map03266)

Functional classification
KEGG Orthology (KO) > Brite Hierarchies > Viral protein families > Viral proteins
Viral proteins > dsDNA viruses > Human herpes simplex virus 1/2

References
Davison AJ and Scott JE. DNA sequence of the major capsid protein gene of herpes simplex virus type 1. J Gen Virol 67 ( Pt 10):2279-86 (1986) PMID:3020164
Newcomb WW et al. Structure of the herpes simplex virus capsid. Molecular composition of the pentons and the triplexes. J Mol Biol 232:499-511 (1993) PMID:8393939
